MNXR165976: protein dithiol oxidoreductase (disulfide-forming)

Reaction: [protein]-disulfide + [DsbA protein]-dithiol = [protein]-dithiol + [DsbA protein]-disulfide
Not balanced or not checked.
Compounds:
- [protein]-disulfide (MNXM1090169; rheaG:10593)
- [DsbA protein]-dithiol (MNXM1091179; rheaG:15884)
- [protein]-dithiol (MNXM1090170; rheaG:10594)
- [DsbA protein]-disulfide (MNXM1091180; rheaG:15885)
EC numbers: 1.8.4.15 (protein dithiol oxidoreductase (disulfide-forming))

The same reaction in each source database:
- Rhea 18805: [DsbA protein]-disulfide + [protein]-dithiol = [DsbA protein]-dithiol + [protein]-disulfide
